Pathway: AMP biosynthesis via salvage pathway
Organism: Aliivibrio fischeri (strain MJ11) (Vibrio fischeri)

Class: Purine metabolism

Sub-pathway: AMP from ADP
Step 1 of 1: Adenylate kinase, gene adk (VFMJ11_0830), UniProt B5FBZ5, EC 2.7.4.3
  AMP + ATP = 2 ADP [RHEA:12973]
  Location: Cytoplasm
  Function: Catalyzes the reversible transfer of the terminal phosphate group between ATP and AMP. Plays an important role in cellular energy homeostasis and in adenine nucleotide metabolism.
  Evidence for the pathway: by sequence model
